# Hydralazine
KEGG compound C07040

Properties:
Formula: C8H8N4
Exact mass: 160.0749
Mol weight: 160.18

Comment:
Same as: D08044

Cross-references:
CAS: 86-54-4
PubChem: 9252
ChEBI: 5775
PDB-CCD: HLZ[PDBj]
J-GLOBAL: J4.262E
